L-rhamnose mutarotase (rhaM, b3901, UniProt P32156); also called Rhamnose 1-epimerase, Type-3 mutarotase

Organism: Escherichia coli K-12 MG1655
EC: 5.1.3.32
Location: Cytoplasm (Potential)
General function: Involved in protein binding
Specific function: Involved in the anomeric conversion of L-rhamnose

Reactions:
alpha-L-Rhamnose => beta-L-Rhamnose (PMID 22102590)
alpha-L-Rhamnose <=> beta-L-Rhamnose (R10819)

Metabolites:
alpha-L-Rhamnose; beta-L-Rhamnose

Gene Ontology:
Component: cell part; cytoplasm; intracellular part
Function: catalytic activity; isomerase activity; racemase and epimerase activity; racemase and epimerase activity, acting on carbohydrates and derivatives
Process: alcohol metabolic process; hexose metabolic process; metabolic process; monosaccharide metabolic process; rhamnose metabolic process; small molecule metabolic process

References:
PMID 9278503, PMID 16738553, PMID 8346018, PMID 15060078, PMID 15876375